GCLM: pathway-derived functional interactions
Reactome functional interaction network. Organism: Homo sapiens.

GCLM is functionally linked, without direction, to [same complex] GCLC.